Pathway figure: Health System Strengthening: Integration of Breast Cancer Care for Improved Outcomes
Paper: Health System Strengthening: Integration of Breast Cancer Care for Improved Outcomes. Susan Horton, et al. Cancer. ;126(Suppl 10):2353-2364. PMC7197416, F1

Caption: Breast Patient Pathway OverviewUniversal patient pathway for breast cancer management in three sequential intervals of care including the Patient Interval the Diagnostic Interval, and the Treatment Interval. The Patient Interval spans the time from initial presentation based on onset of clinical symptoms or asymptomatic screening to the point where a breast abnormality warranting further evaluation is detected. During the Diagnostic Interval, the identified breast abnormality undergoes the ‘triple test’ work-up based on clinical evaluation, imaging and tissue sampling to achieve a definitive benign or malignant diagnosis. The health system should endeavor to complete the diagnostic work-up within a 60 day (2 month) period, because worsened survival outcomes can result from diagnostic delays extending significantly beyond 3 months. During the Treatment Interval, each patient undergoes individualized evaluation and treatment planning for curative therapy or palliative management, the selection of which depends on the extent of disease and potential for meaningful clinical improvement based on the application of realistically available resources.
